IGF1R signaling cascade

Organism: Homo sapiens
Source: Reactome R-HSA-2428924; GO: insulin-like growth factor receptor signaling pathway (GO:0048009)

Parent pathway: Signaling by Type 1 Insulin-like Growth Factor 1 Receptor (IGF1R)
Sub-pathways:
- SHC-related events triggered by IGF1R
- IRS-related events triggered by IGF1R

After autophosphorylation the type 1 insulin-like growth factor receptor (IGF1R) binds and phosphorylates scaffold proteins, IRS1/2/4 and SHC1, which in turn bind effectors possessing enzymatic activity (recently reviewed in Pavelic et al. 2007, Chitnis et al. 2008, Maki et al. 2010, Parrella et al. 2010, and Siddle et al. 2012). IRS1/2/4 can bind both PI3K (via the p85 subunit of PI3K) and the GRB2:SOS complex. PI3K activates PKB (AKT, AKT1) signaling. GRB:SOS stimulates RAS to exchange GDP for GTP leading to activation of RAF and MAPK.
References, PMID: 17598937, 20098959, 20975071, 21042815, 22649417, 18927274

Members (sub-pathways included) (53): AKT2, FGF1, FGF10, FGF16, FGF17, FGF18, FGF19, FGF2, FGF20, FGF22, FGF23, FGF3, FGF4, FGF5, FGF6, FGF7, FGF8, FGF9, FGFR1, FGFR2, FGFR3, FGFR4, FLT3, FLT3LG, FRS2, GAB1, GAB2, GRB2, HRAS, IGF1, IGF1R, IGF2, IRS1, IRS2, IRS4, KL, KLB, KRAS, NRAS, PDE3B, PDPK1, PIK3C3, PIK3CA, PIK3CB, PIK3R1, PIK3R2, PIK3R4, PTPN11, SHC1, SOS1, THEM4, TLR9, TRIB3